Pathway: L-valine biosynthesis
Organism: Brassica napus (Rape)

Class: Amino-acid biosynthesis

Sub-pathway: L-valine from pyruvate
Step 1 of 4: Acetolactate synthase 2, chloroplastic, UniProt P14874, EC 2.2.1.6
  2 pyruvate + H(+) = (2S)-2-acetolactate + CO2 [RHEA:25249]
  Cofactors: Mg(2+), thiamine diphosphate
  Location: Plastid, chloroplast
Step 1 of 4: Acetolactate synthase 1, chloroplastic, UniProt P27818, EC 2.2.1.6
  2 pyruvate + H(+) = (2S)-2-acetolactate + CO2 [RHEA:25249]
  Cofactors: Mg(2+), thiamine diphosphate
  Location: Plastid, chloroplast
Step 1 of 4: Acetolactate synthase 3, chloroplastic, UniProt P27819, EC 2.2.1.6
  2 pyruvate + H(+) = (2S)-2-acetolactate + CO2 [RHEA:25249]
  Cofactors: Mg(2+), thiamine diphosphate
  Location: Plastid, chloroplast
